EC 4.1.1.39: ribulose-bisphosphate carboxylase (BRENDA) (part 3 of 12)
Reaction: 2 3-phospho-D-glycerate + 2 H+ = D-ribulose 1,5-bisphosphate + CO2 + H2O

Kane, H.J.; Wilkin, J.M.; Portis, A.R.; Andrews, T.J. Potent inhibition of ribulose-bisphosphate carboxylase by an oxidized impurity in ribulose-1,5-bisphosphate (1998), Plant Physiol., 117, 1059-1069.
Organisms: Spinacia oleracea
Protein: spinach
Reaction and mechanism: 2 3-phospho-D-glycerate + 2 H+ = D-ribulose 1,5-bisphosphate + CO2 + H2O (D-ribulose 1,5-bisphosphate + CO2 = 2 3-phospho-D-glycerate, carboxylase reaction)
Natural substrates and products: D-Ribulose 1,5-bisphosphate + CO2 -> ?
Substrates and products: D-Ribulose 1,5-bisphosphate + CO2 -> D-3-Phosphoglycerate
Inhibitors (-): D-Glycero-2,3-pentodiulose 1,5-bisphosphate

Kaneveski, I.; Maliga, P.; Rhoades, D.F.; Gutteridge, S. Plastome engineering of ribulose-1,5-bisphosphate carboxylase/oxygenase in tobacco to form sunflower large subunit and tobacco small subunit hybrid (1999), Plant Physiol., 119, 133-141.
Organisms: Helianthus annuus, Nicotiana tabacum, Synechococcus sp.
Protein: PCC 6301 [Synechococcus sp.]
Reaction and mechanism: 2 3-phospho-D-glycerate + 2 H+ = D-ribulose 1,5-bisphosphate + CO2 + H2O (D-ribulose 1,5-bisphosphate + CO2 = 2 3-phospho-D-glycerate, carboxylase reaction) [Nicotiana tabacum, Helianthus annuus, Synechococcus sp.]
Natural substrates and products: D-Ribulose 1,5-bisphosphate + CO2 -> ? [Nicotiana tabacum, Helianthus annuus, Synechococcus sp.]
Substrates and products: D-Ribulose 1,5-bisphosphate + CO2 -> D-3-Phosphoglycerate [Nicotiana tabacum, Helianthus annuus, Synechococcus sp.]
Cloning: expression of chimeric enzyme hybrides of Nicotiana tabacum, Helianthus annuus, Synechococcus sp. [Nicotiana tabacum, Helianthus annuus, Synechococcus sp.]

Hansen, S.; Hough, E.; Andersen, K. Purification, crystallization, and preliminary x-ray studies of two isoforms of rubisco from Alcaligens eutrophus (1999), Acta Crystallogr. Sect. D, 55, 310-313.
Organisms: Cupriavidus necator
Protein: basonym Alcaligenes eutrophus
Reaction and mechanism: 2 3-phospho-D-glycerate + 2 H+ = D-ribulose 1,5-bisphosphate + CO2 + H2O (D-ribulose 1,5-bisphosphate + CO2 = 2 3-phospho-D-glycerate, carboxylase reaction)
Natural substrates and products: D-Ribulose 1,5-bisphosphate + CO2 -> ?
Substrates and products: D-Ribulose 1,5-bisphosphate + CO2 -> D-3-Phosphoglycerate

Smith, H.B.; Larimer, F.W.; Hartman, F.C. An engineered change in substrate specificity of ribulosebisphosphate carboxylase/oxygenase (1990), J. Biol. Chem., 265, 1243-1245.
Organisms: Rhodospirillum rubrum
Reaction and mechanism: 2 3-phospho-D-glycerate + 2 H+ = D-ribulose 1,5-bisphosphate + CO2 + H2O (D-ribulose 1,5-bisphosphate + CO2 = 2 3-phospho-D-glycerate, carboxylase reaction)
Natural substrates and products: D-Ribulose 1,5-bisphosphate + CO2 -> ?
Substrates and products: D-Ribulose 1,5-bisphosphate + CO2 -> D-3-Phosphoglycerate
Variants: Glu48Carboxymethylcysteine (5fold lower specificity factor)

McCarthy, J.T.; Charles, A.M. Properties and regulation of ribulose diphosphate carboxylase from Thiobacillus novellus (1975), Arch. Microbiol., 105, 51-59.
Organisms: Starkeya novella
Reaction and mechanism: 2 3-phospho-D-glycerate + 2 H+ = D-ribulose 1,5-bisphosphate + CO2 + H2O (D-ribulose 1,5-bisphosphate + CO2 = 2 3-phospho-D-glycerate, carboxylase reaction)
Natural substrates and products: D-Ribulose 1,5-bisphosphate + CO2 -> ?
Substrates and products: D-Ribulose 1,5-bisphosphate + CO2 -> D-3-Phosphoglycerate

Stoner, M.T.; Shively, J.M. Cloning and expression of the D-ribulose-1,5-bisphosphate carboxylase/oxygenase form II gene from Thiobacillus intermedius in Escherichia coli (1993), FEMS Microbiol. Lett., 107, 287-292.
Organisms: Thiomonas intermedia
Reaction and mechanism: 2 3-phospho-D-glycerate + 2 H+ = D-ribulose 1,5-bisphosphate + CO2 + H2O (D-ribulose 1,5-bisphosphate + CO2 = 2 3-phospho-D-glycerate, carboxylase reaction)
Natural substrates and products: D-Ribulose 1,5-bisphosphate + CO2 -> ?
Substrates and products: D-Ribulose 1,5-bisphosphate + CO2 -> D-3-Phosphoglycerate

Shively, J.M.; Saluja, A.; McFadden, B.A. Ribulose bisphosphate carboxylase from methanol-grown Paracoccus denitrificans (1978), J. Bacteriol., 134, 1123-1132.
Organisms: Paracoccus denitrificans
Reaction and mechanism: 2 3-phospho-D-glycerate + 2 H+ = D-ribulose 1,5-bisphosphate + CO2 + H2O (D-ribulose 1,5-bisphosphate + CO2 = 2 3-phospho-D-glycerate, carboxylase reaction)
Natural substrates and products: D-Ribulose 1,5-bisphosphate + CO2 -> ?
Substrates and products: D-Ribulose 1,5-bisphosphate + CO2 -> D-3-Phosphoglycerate

Tabita, F.R.; McFadden, B.A. Molecular and catalytic properties of ribulose 1,5-bisphosphate carboxylase from the photosynthetic extreme halophile Ectothiorhodospira halophila (1976), J. Bacteriol., 126, 1271-1277.
Organisms: Halorhodospira halophila
Reaction and mechanism: 2 3-phospho-D-glycerate + 2 H+ = D-ribulose 1,5-bisphosphate + CO2 + H2O (D-ribulose 1,5-bisphosphate + CO2 = 2 3-phospho-D-glycerate, carboxylase reaction)
Natural substrates and products: D-Ribulose 1,5-bisphosphate + CO2 -> ?
Substrates and products: D-Ribulose 1,5-bisphosphate + CO2 -> D-3-Phosphoglycerate

McFadden, B.A.; Lord, J.M.; Rowe, A.; Dilks, S. Composition, quaternary structure, and catalytic properties of D-ribulose-1,5-bisphosphate carboxylase from Euglena gracilis (1975), Eur. J. Biochem., 54, 195-206.
Organisms: Euglena gracilis
Reaction and mechanism: 2 3-phospho-D-glycerate + 2 H+ = D-ribulose 1,5-bisphosphate + CO2 + H2O (D-ribulose 1,5-bisphosphate + CO2 = 2 3-phospho-D-glycerate, carboxylase reaction)
Natural substrates and products: D-Ribulose 1,5-bisphosphate + CO2 -> ?
Substrates and products: D-Ribulose 1,5-bisphosphate + CO2 -> D-3-Phosphoglycerate

Gibson, J.L.; Tabita, F.R. Activation of ribulose 1,5-bisphosphate carboxylase from Rhodopseudomonas sphaeroides: probable role of the small subunit (1979), J. Bacteriol., 140, 1023-1027.
Organisms: Cereibacter sphaeroides
Reaction and mechanism: 2 3-phospho-D-glycerate + 2 H+ = D-ribulose 1,5-bisphosphate + CO2 + H2O (D-ribulose 1,5-bisphosphate + CO2 = 2 3-phospho-D-glycerate, carboxylase reaction)
Natural substrates and products: D-Ribulose 1,5-bisphosphate + CO2 -> ?
Substrates and products: D-Ribulose 1,5-bisphosphate + CO2 -> D-3-Phosphoglycerate

Gibson, J.L.; Tabita, F.R. Isolation and preliminary charcterization of two forms of ribulose 1,5-bisphosphate carboxylase from Rhodopseudomonas capsulata (1977), J. Bacteriol., 132, 818-823.
Organisms: Rhodobacter capsulatus
Reaction and mechanism: 2 3-phospho-D-glycerate + 2 H+ = D-ribulose 1,5-bisphosphate + CO2 + H2O (D-ribulose 1,5-bisphosphate + CO2 = 2 3-phospho-D-glycerate, carboxylase reaction)
Natural substrates and products: D-Ribulose 1,5-bisphosphate + CO2 -> ?
Substrates and products: D-Ribulose 1,5-bisphosphate + CO2 -> D-3-Phosphoglycerate

Spreitzer, R.J.; Salvucci, M.E. Rubisco: Structure, regulatory interactions, and possibilities for a better enzyme (2002), Annu. Rev. Plant Biol., 53, 449-475.
Organisms: Amphidinium carterae, Anabaena sp., Anabaena sp. CA, Arabidopsis thaliana, Chlamydomonas reinhardtii, Chlorobaculum tepidum, Cupriavidus necator, Cylindrotheca sp., Flaveria bidentis, Rhodospirillum rubrum, Spinacia oleracea, Synechococcus elongatus PCC 7942 = FACHB-805, Trichormus variabilis, Galdieria partita, Helianthus annuus, Nicotiana tabacum, Oryza sativa, Solanum lycopersicum, Synechococcus sp., Thermococcus kodakarensis, Zea mays
Protein: red alga [Galdieria partita]; sunflower [Helianthus annuus]; tobacco [Nicotiana tabacum]; rice [Oryza sativa]; tomato [Solanum lycopersicum]; strain PCC 6301 [Synechococcus sp.]; KOD1 [Thermococcus kodakarensis]; maize [Zea mays]
Natural substrates and products: D-ribulose 1,5-bisphosphate + CO2 + H2O -> 3-phospho-D-glycerate (first step in net photosynthetic CO2 assimilation and photorespiratory carbon oxidation, as the entry point of CO2 into the biosphere, enzyme is central to life on earth) [Synechococcus elongatus PCC 7942 = FACHB-805, Chlamydomonas reinhardtii, Spinacia oleracea, Zea mays, Nicotiana tabacum, Arabidopsis thaliana, Solanum lycopersicum, Cupriavidus necator, Rhodospirillum rubrum, Helianthus annuus, Oryza sativa, Synechococcus sp., Trichormus variabilis, Cylindrotheca sp., Anabaena sp., Chlorobaculum tepidum, Flaveria bidentis, Thermococcus kodakarensis, Galdieria partita, Amphidinium carterae, Anabaena sp. CA]
Substrates and products: D-ribulose 1,5-bisphosphate + CO2 + H2O -> 3-phospho-D-glycerate [Synechococcus elongatus PCC 7942 = FACHB-805, Chlamydomonas reinhardtii, Spinacia oleracea, Zea mays, Nicotiana tabacum, Arabidopsis thaliana, Solanum lycopersicum, Cupriavidus necator, Rhodospirillum rubrum, Helianthus annuus, Oryza sativa, Synechococcus sp., Trichormus variabilis, Cylindrotheca sp., Anabaena sp., Chlorobaculum tepidum, Flaveria bidentis, Thermococcus kodakarensis, Galdieria partita, Amphidinium carterae, Anabaena sp. CA]
Inhibitors (-): D-ribulose 1,5-bisphosphate (dead-end inhibition) [Amphidinium carterae, Anabaena sp., Arabidopsis thaliana, Chlamydomonas reinhardtii, Chlorobaculum tepidum, Cupriavidus necator, Cylindrotheca sp., Flaveria bidentis, Galdieria partita, Helianthus annuus, Nicotiana tabacum, Oryza sativa, Rhodospirillum rubrum, Solanum lycopersicum, Spinacia oleracea, Synechococcus elongatus PCC 7942 = FACHB-805, Synechococcus sp., Thermococcus kodakarensis, Trichormus variabilis, Zea mays]; O2 (competitive inhibition) [Amphidinium carterae, Anabaena sp., Arabidopsis thaliana, Chlamydomonas reinhardtii, Chlorobaculum tepidum, Cupriavidus necator, Cylindrotheca sp., Flaveria bidentis, Galdieria partita, Helianthus annuus, Nicotiana tabacum, Oryza sativa, Rhodospirillum rubrum, Solanum lycopersicum, Spinacia oleracea, Synechococcus elongatus PCC 7942 = FACHB-805, Synechococcus sp., Thermococcus kodakarensis, Trichormus variabilis, Zea mays]
Localisation: chloroplast [Chlamydomonas reinhardtii]
Variants: A222T (directed mutagenesis) [Chlamydomonas reinhardtii]; C256F (directed mutagenesis) [Chlamydomonas reinhardtii]; D94K (directed mutagenesis) [Chlamydomonas reinhardtii]; G122A (directed mutagenesis, retains some carboxylase activity) [Synechococcus sp.]; G171A (directed mutagenesis, retains some carboxylase activity) [Synechococcus sp.]; G171D (directed mutagenesis, recovered by screening acetate-requiring strains) [Chlamydomonas reinhardtii]; G179A (directed mutagenesis, retains some carboxylase activity) [Synechococcus sp.]; G237S (directed mutagenesis, recovered by screening acetate-requiring strains) [Chlamydomonas reinhardtii]; G403A (directed mutagenesis, retains some carboxylase activity) [Synechococcus sp.]; G405A (directed mutagenesis, retains some carboxylase activity) [Synechococcus sp.]; G416A (directed mutagenesis, retains some carboxylase activity) [Synechococcus sp.]; G47A (directed mutagenesis, retains some carboxylase activity) [Synechococcus sp.]; G47P (directed mutagenesis, retains some carboxylase activity) [Synechococcus sp.]; G54D (directed mutagenesis, rbcL missense mutant, recovered by screening acetate-requiring strains) [Chlamydomonas reinhardtii]; I265V (directed mutagenesis) [Chlamydomonas reinhardtii]; K258R (directed mutagenesis) [Chlamydomonas reinhardtii]; L290F (directed mutagenesis, recovered by screening acetate-requiring strains) [Chlamydomonas reinhardtii]; L326I (directed mutagenesis) [Chlamydomonas reinhardtii]; L326I/M349L (directed mutagenesis) [Chlamydomonas reinhardtii]; M349L (directed mutagenesis) [Chlamydomonas reinhardtii]; P89R (directed mutagenesis) [Chlamydomonas reinhardtii]; R217S (directed mutagenesis, recovered by screening acetate-requiring strains) [Chlamydomonas reinhardtii]; T173I (directed mutagenesis, recovered by screening acetate-requiring strains) [Chlamydomonas reinhardtii]; V262L (directed mutagenesis) [Chlamydomonas reinhardtii]; V331A (directed mutagenesis, recovered by screening acetate-requiring strains) [Chlamydomonas reinhardtii]
Subunits: hexadecamer (8 * 52881 + 8 * 19468) [Oryza sativa]; hexadecamer (8 * 52917 + 8 * 20000) [Solanum lycopersicum]; hexadecamer (8 * 55000 + 8 * 15000) [Synechococcus elongatus PCC 7942 = FACHB-805, Chlamydomonas reinhardtii, Spinacia oleracea, Zea mays, Nicotiana tabacum, Arabidopsis thaliana, Cupriavidus necator, Helianthus annuus, Synechococcus sp., Trichormus variabilis, Cylindrotheca sp., Anabaena sp., Chlorobaculum tepidum, Flaveria bidentis, Amphidinium carterae]; homodimer [Rhodospirillum rubrum]; composed solely of large subunits [Thermococcus kodakarensis]
Molecular weight: 15000 Da (8 * 55000 + 8 * 15000) [Synechococcus elongatus PCC 7942 = FACHB-805, Chlamydomonas reinhardtii, Spinacia oleracea, Zea mays, Nicotiana tabacum, Arabidopsis thaliana, Cupriavidus necator, Helianthus annuus, Synechococcus sp., Trichormus variabilis, Cylindrotheca sp., Anabaena sp., Chlorobaculum tepidum, Flaveria bidentis, Amphidinium carterae]; 19468 Da (8 * 52881 + 8 * 19468) [Oryza sativa]; 20000 Da (8 * 52917 + 8 * 20000) [Solanum lycopersicum]; 52881 Da (8 * 52881 + 8 * 19468) [Oryza sativa]; 52917 Da (8 * 52917 + 8 * 20000) [Solanum lycopersicum]; 55000 Da (8 * 55000 + 8 * 15000) [Synechococcus elongatus PCC 7942 = FACHB-805, Chlamydomonas reinhardtii, Spinacia oleracea, Zea mays, Nicotiana tabacum, Arabidopsis thaliana, Cupriavidus necator, Helianthus annuus, Synechococcus sp., Trichormus variabilis, Cylindrotheca sp., Anabaena sp., Chlorobaculum tepidum, Flaveria bidentis, Amphidinium carterae]; 560000 Da [Synechococcus elongatus PCC 7942 = FACHB-805, Chlamydomonas reinhardtii, Spinacia oleracea, Zea mays, Nicotiana tabacum, Arabidopsis thaliana, Solanum lycopersicum, Cupriavidus necator, Helianthus annuus, Synechococcus sp., Trichormus variabilis, Cylindrotheca sp., Anabaena sp., Chlorobaculum tepidum, Flaveria bidentis, Amphidinium carterae]
Application: agriculture (target for increasing agricultural productivity) [Synechococcus elongatus PCC 7942 = FACHB-805, Spinacia oleracea, Zea mays, Nicotiana tabacum, Solanum lycopersicum, Helianthus annuus, Oryza sativa, Cylindrotheca sp., Chlorobaculum tepidum, Flaveria bidentis, Thermococcus kodakarensis, Amphidinium carterae]
Names used: ribulose-1,5-bisphosphate (RuBP) carboxylase/oxygenase [Synechococcus elongatus PCC 7942 = FACHB-805, Chlamydomonas reinhardtii, Spinacia oleracea, Zea mays, Nicotiana tabacum, Arabidopsis thaliana, Solanum lycopersicum, Cupriavidus necator, Rhodospirillum rubrum, Helianthus annuus, Oryza sativa, Synechococcus sp., Trichormus variabilis, Cylindrotheca sp., Anabaena sp., Chlorobaculum tepidum, Flaveria bidentis, Thermococcus kodakarensis, Galdieria partita, Amphidinium carterae]; Rubisco [Synechococcus elongatus PCC 7942 = FACHB-805, Chlamydomonas reinhardtii, Spinacia oleracea, Zea mays, Nicotiana tabacum, Arabidopsis thaliana, Solanum lycopersicum, Cupriavidus necator, Rhodospirillum rubrum, Helianthus annuus, Oryza sativa, Synechococcus sp., Trichormus variabilis, Cylindrotheca sp., Anabaena sp., Chlorobaculum tepidum, Flaveria bidentis, Thermococcus kodakarensis, Galdieria partita, Amphidinium carterae]

Wang, Y.L.; Zhou, J.H.; Wang, Y.F.; Bao, J.S.; Chen, H.B. Properties of hybrid enzymes between Synechococcus large subunits and higher plant small subunits of ribulose-1,5-bisphosphate carboxylase/oxygenase in Escherichia coli (2001), Arch. Biochem. Biophys., 396, 35-42.
Organisms: Synechococcus sp., Synechococcus sp. PCC6301
Protein: PCC6301 [Synechococcus sp., Synechococcus sp. PCC6301]
Natural substrates and products: D-ribulose 1,5-bisphosphate + CO2 + H2O -> 3-phospho-D-glycerate (first step in net photosynthetic CO2 assimilation and photorespiratory carbon oxidation) [Synechococcus sp., Synechococcus sp. PCC6301]
Substrates and products: D-ribulose 1,5-bisphosphate + CO2 + H2O -> 3-phospho-D-glycerate [Synechococcus sp., Synechococcus sp. PCC6301]
Cloning: hybrid enzymes synthesized in Escherichia coli with synthetic genes for small subunits of rice, tobacco, and wheat [Synechococcus sp.]
Purification: partially, hybrid enzymes [Synechococcus sp.]
Names used: ribulose-1,5-bisphosphate carboxylase/oxygenase [Synechococcus sp.]

John Andrews, T.; Whitney, S.M. Manipulating ribulose bisphosphate carboxylase/oxygenase in the chloroplasts of higher plants (2003), Arch. Biochem. Biophys., 414, 159-169.
Organisms: Arabidopsis thaliana, Flaveria bidentis, Griffithsia monilis, Rhodospirillum rubrum, Galdieria sulphuraria, Nicotiana tabacum, Oryza sativa, Phaeodactylum tricornutum, Synechocystis sp.
Protein: rhodophyte [Galdieria sulphuraria]; tobacco [Nicotiana tabacum]; rice [Oryza sativa]; diatom [Phaeodactylum tricornutum]; PCC 6803 [Synechocystis sp.]
Natural substrates and products: D-ribulose 1,5-bisphosphate + CO2 + H2O -> 3-phospho-D-glycerate (first step in net photosynthetic CO2 assimilation and photorespiratory carbon oxidation, CO2 fixing enzyme that enables most forms of photo-and chemoautotrophic life) [Nicotiana tabacum, Arabidopsis thaliana, Galdieria sulphuraria, Rhodospirillum rubrum, Oryza sativa, Synechocystis sp., Phaeodactylum tricornutum, Flaveria bidentis, Griffithsia monilis]
Substrates and products: D-ribulose 1,5-bisphosphate + CO2 + H2O -> 3-phospho-D-glycerate [Nicotiana tabacum, Arabidopsis thaliana, Galdieria sulphuraria, Rhodospirillum rubrum, Oryza sativa, Synechocystis sp., Phaeodactylum tricornutum, Flaveria bidentis, Griffithsia monilis]
kcat: 2.6 s-1 for D-ribulose-1,5-bisphosphate [Griffithsia monilis]; 3.4 s-1 for ribulose-1,5-bisphosphate [Nicotiana tabacum]; 7.3 s-1 for ribulose-1,5-bisphosphate [Rhodospirillum rubrum]
Localisation: chloroplast [Nicotiana tabacum, Arabidopsis thaliana, Galdieria sulphuraria, Rhodospirillum rubrum, Oryza sativa, Synechocystis sp., Phaeodactylum tricornutum, Flaveria bidentis, Griffithsia monilis]; plastid [Nicotiana tabacum, Arabidopsis thaliana, Galdieria sulphuraria, Rhodospirillum rubrum, Oryza sativa, Synechocystis sp., Phaeodactylum tricornutum, Flaveria bidentis, Griffithsia monilis]
Names used: ribulose bisphosphate carboxylase/oxygenase [Nicotiana tabacum, Arabidopsis thaliana, Galdieria sulphuraria, Rhodospirillum rubrum, Oryza sativa, Synechocystis sp., Phaeodactylum tricornutum, Flaveria bidentis, Griffithsia monilis]; Rubisco [Nicotiana tabacum, Arabidopsis thaliana, Galdieria sulphuraria, Rhodospirillum rubrum, Oryza sativa, Synechocystis sp., Phaeodactylum tricornutum, Flaveria bidentis, Griffithsia monilis]

Invernizzi, C.; Imhof, J.; Burkard, G.; Schmid, K.; Boschetti, A. Effects of mutations at the two processing sites of the precursor for the small subunit of ribulose-bisphosphate carboxylase in Chlamydomonas reinhardtii (2002), Biochem. J., 366, 989-998.
Organisms: Chlamydomonas reinhardtii
Protein: wild-type and deficient strain T60-3
Natural substrates and products: D-ribulose 1,5-bisphosphate + CO2 + H2O -> 3-phospho-D-glycerate (first step in net photosynthetic CO2 assimilation and photorespiratory carbon oxidation)
Substrates and products: D-ribulose 1,5-bisphosphate + CO2 + H2O -> 3-phospho-D-glycerate
Localisation: chloroplast
Molecular weight: 550000 Da
Cloning: transformed into Escherichia coli, transforming of a deficient Chlamydomonas strain
Names used: ribulose-1,5-bisphosphate carboxylase; ribulose-bisphosphate carboxylase; Rubisco

Harpel, M.R.; Larimer, F.W.; Hartman, F.C. Multifaceted roles of Lys166 of ribulose-bisphosphate carboxylase/oxygenase as discerned by product analysis and chemical rescue of site-directed mutants (2002), Biochemistry, 41, 1390-1397.
Organisms: Rhodospirillum rubrum
Natural substrates and products: D-ribulose 1,5-bisphosphate + CO2 + H2O => 3-phospho-D-glycerate (rate-limiting reaction of overall photosynthetic CO2 assimilation and photorespiratory carbon oxidation)
Substrates and products: D-ribulose 1,5-bisphosphate + CO2 + H2O -> 3-phospho-D-glycerate
Variants: C58S (site-directed mutagenesis, elimination of the chemically active site without any loss of activity); K166C (site-directed mutagenesis, able to process RuBP, but the major product is DiMP derived from beta-elimination of phosphate from the enediol); K166C/C58S (site-directed mutagenesis, virtually inactive double mutant); K166G (site-directed mutagenesis, able to process RuBP, but the major product is DiMP derived from beta-elimination of phosphate from the enediol); K166S (site-directed mutagenesis, able to process RuBP, but the major product is DiMP derived from beta-elimination of phosphate from the enediol)
Purification: mutant rbc genes transferred into pFL260 for expression in Escherichia coli MV1190
Names used: ribulose-bisphosphate carboxylase/oxygenase; Rubisco

Esquivel, M.G.; Anwaruzzaman, M.; Spreitzer, R.J. Deletion of nine carboxy-terminal residues of the Rubisco small subunit decreases thermal stability but does not eliminate function (2002), FEBS Lett., 520, 73-76.
Organisms: Chlamydomonas reinhardtii
Natural substrates and products: D-ribulose 1,5-bisphosphate + CO2 + H2O -> 3-phospho-D-glycerate (first step in net photosynthetic CO2 assimilation and photorespiratory carbon oxidation)
Substrates and products: D-ribulose 1,5-bisphosphate + CO2 + H2O -> 3-phospho-D-glycerate
Localisation: chloroplast
Temperature range: 40-60 °C
Thermal stability: 55 °C (retains most of its carboxylase activity after 10 min incubation)
Names used: ribulose-1,5-bisphosphate carboxylase/oxygenase; Rubisco

Okano, Y.; Mizohata, E.; Xie, Y.; Matsumura, H.; Sugawara, H.; Inoue, T.; Yokota, A.; Kai, Y. X-ray structure of Galdieria Rubisco complexed with one sulfate ion per active site (2002), FEBS Lett., 527, 33-36.
Organisms: Galdieria partita
Protein: red alga
Natural substrates and products: D-ribulose 1,5-bisphosphate + CO2 + H2O -> 3-phospho-D-glycerate (first step in net photosynthetic CO2 assimilation and photorespiratory carbon oxidation)
Substrates and products: D-ribulose 1,5-bisphosphate + CO2 + H2O -> 3-phospho-D-glycerate
Names used: Galdieria Rubisco; ribulose-1,5-bisphosphate carboxylase/oxygenase; Rubisco

Reddy, A.R.; Das, V.S. Photosynthesis and kinetic characteristics of rubisco in Hibiscus cannabinus L (2000), Indian J. Exp. Biol., 38, 841-844.
Organisms: Abelmoschus esculentus, Hibiscus cannabinus
Protein: kenaf [Hibiscus cannabinus]
Natural substrates and products: D-ribulose 1,5-bisphosphate + CO2 + H2O -> 3-phospho-D-glycerate (first step in net photosynthetic CO2 assimilation and photorespiratory carbon oxidation) [Abelmoschus esculentus, Hibiscus cannabinus]
Substrates and products: D-ribulose 1,5-bisphosphate + CO2 + H2O -> 3-phospho-D-glycerate [Abelmoschus esculentus, Hibiscus cannabinus]
KM: 0.0078 mM for CO2 (experimental conditions not available) [Hibiscus cannabinus]; 0.0135 mM for CO2 [Abelmoschus esculentus]
Names used: Rubisco [Abelmoschus esculentus, Hibiscus cannabinus]; RuBP carboxylase/oxygenase [Abelmoschus esculentus, Hibiscus cannabinus]

Watson, G.M.; Yu, J.P.; Tabita, F.R. Unusual ribulose 1,5-bisphosphate carboxylase/oxygenase of anoxic Archaea (1999), J. Bacteriol., 181, 1569-1575.
Organisms: Archaeoglobus fulgidus, Methanocaldococcus jannaschii
Protein: rbcL (Q58632) [Methanocaldococcus jannaschii]
Natural substrates and products: D-ribulose 1,5-bisphosphate + CO2 + H2O -> 3-phospho-D-glycerate (first step in net photosynthetic CO2 assimilation and photorespiratory carbon oxidation) [Archaeoglobus fulgidus]; D-ribulose 1,5-bisphosphate + CO2 + H2O -> 3-phospho-D-glycerate (first step in net photosynthetic CO2 assimilation and photorespiratory carbon oxidation, most abundant protein found on earth) [Methanocaldococcus jannaschii]
Substrates and products: D-ribulose 1,5-bisphosphate + CO2 + H2O -> 3-phospho-D-glycerate [Archaeoglobus fulgidus, Methanocaldococcus jannaschii]
Inhibitors (-): CABP [Methanocaldococcus jannaschii]; O2 [Methanocaldococcus jannaschii]
Subunits: homodimer [Archaeoglobus fulgidus]; homodimer (2 * 55000, SDS-PAGE) [Methanocaldococcus jannaschii]
Molecular weight: 51730 Da (amino acid sequence, recombinant fusion protein) [Methanocaldococcus jannaschii]; 55000 Da (SDS-PAGE) [Methanocaldococcus jannaschii]; 105000 Da (gel filtration) [Methanocaldococcus jannaschii]
Thermal stability: 85 °C (no loss of activity for up to 60 min) [Methanocaldococcus jannaschii]
Oxidation stability: very oxygen sensitive [Archaeoglobus fulgidus]; very oxygen sensitive, considerable loss of acivity over time [Methanocaldococcus jannaschii]
Names used: Ribulose 1,5-bisphosphate carboxylase/oxygenase [Archaeoglobus fulgidus, Methanocaldococcus jannaschii]; Rubisco [Archaeoglobus fulgidus, Methanocaldococcus jannaschii]

Marcus, Y.; Altman-Gueta, H.; Finkler, A.; Gurevitz, M. Dual role of cysteine 172 in redox regulation of ribulose 1,5-bisphosphate carboxylase/oxygenase activity and degradation (2003), J. Bacteriol., 185, 1509-1517.
Organisms: Synechocystis sp.
Protein: strain PCC 6803
Natural substrates and products: D-ribulose 1,5-bisphosphate + CO2 + H2O => 3-phospho-D-glycerate (catalyzes the primary reactions of photosynthetis and photorespiration by carboxylation and oxygenation)
Substrates and products: D-ribulose 1,5-bisphosphate + CO2 + H2O -> 3-phospho-D-glycerate
Inhibitors (-): H2O2; iodoacetate; Iodosobenzoate
KM: 0.094 mM for D-ribulose-1,5-bisphosphate (pH 8.0, 30°C, wild-type, oxidized, mutant C172A, reduced); 0.105 mM for D-ribulose-1,5-bisphosphate (pH 8.0, 30°C, wild-type, reduced); 0.162 mM for CO2 (pH 8.0, 30°C, wild-type, oxidized); 0.167 mM for D-ribulose-1,5-bisphosphate (pH 8.0, 30°C, mutant C192A, reduced); 0.183 mM for CO2 (pH 8.0, 30°C, mutant C172A/C192A, reduced); 0.183 mM for D-ribulose-1,5-bisphosphate (pH 8.0, 30°C, mutant C172A/C192A, reduced); 0.202 mM for CO2 (pH 8.0, 30°C, wild-type, reduced); 0.204 mM for CO2 (pH 8.0, 30°C, mutant C192A, reduced); 0.225 mM for CO2 (pH 8.0, 30°C, mutant C172A, reduced)
Variants: C172A (point mutagenesis, no decrease in Rubisco content and activities by nitrate deprivation); C172A/192A (point mutagenesis, no decrease in Rubisco content and activities by nitrate deprivation); C192A (point mutagenesis, stress conditions provoked by nitrate deprivation decreases the Rubisco content and activity); C247A (point mutagenesis, stress conditions provoked by nitrate deprivation decreases the Rubisco content and activity)
Temperature range: 25-55 °C
Thermal stability: 50-65 °C (stable for 15 min at 50°C, activity is one-half of the maximal value at 56°C, only 10% activity persisted at 65°C)
Names used: Ribulose 1,5-bisphosphate carboxylase/oxygenase; ribulose-1,5-bisphosphate carboxylase/oxygenase; Rubisco

Sugawara, H.; Yamamoto, H.; Shibata, N.; Inoue, T.; Okada, S.; Miyake, C.; Yokota, A.; Kai, Y. Crystal structure of carboxylase reaction-oriented ribulose 1, 5-bisphosphate carboxylase/oxygenase from a thermophilic red alga, Galdieria partita (1999), J. Biol. Chem., 274, 15655-15661.
Organisms: Galdieria partita
Protein: red alga
Natural substrates and products: D-ribulose 1,5-bisphosphate + CO2 + H2O -> 3-phospho-D-glycerate (first step in net photosynthetic CO2 assimilation and photorespiratory carbon oxidation)
Substrates and products: D-ribulose 1,5-bisphosphate + CO2 + H2O -> 3-phospho-D-glycerate
Names used: Ribulose 1,5-bisphosphate carboxylase/oxygenase; Rubisco

Moreno, J.; Spreitzer, R.J. C172S substitution in the chloroplast-encoded large subunit affects stability and stress-induced turnover of ribulose-1,5-bisphosphate carboxylase/oxygenase (1999), J. Biol. Chem., 274, 26789-26793.
Organisms: Chlamydomonas reinhardtii
Natural substrates and products: D-ribulose 1,5-bisphosphate + CO2 + H2O -> 3-phospho-D-glycerate (first step in net photosynthetic CO2 assimilation and photorespiratory carbon oxidation)
Substrates and products: D-ribulose 1,5-bisphosphate + CO2 + H2O -> 3-phospho-D-glycerate
Localisation: chloroplast
Variants: C172S (directed mutagenesis, retains substantial catalytic activity)
Subunits: hexadecamer (8 * 55000 + 8 * 15000)
Molecular weight: 15000 Da (8 * 55000 + 8 * 15000); 55000 Da (8 * 55000 + 8 * 15000)
Purification: mutant enzyme
Names used: ribulose-1,5-bisphosphate carboxylase/oxygenase; Rubisco

Ezaki, S.; Maeda, N.; Kishimoto, T.; Atomi, H.; Imanaka, T. Presence of a structurally novel type ribulose-bisphosphate carboxylase/oxygenase in the hyperthermophilic archaeon, Pyrococcus kodakaraensis KOD1 (1999), J. Biol. Chem., 274, 5078-5082.
Organisms: Thermococcus kodakarensis
Protein: KOD1
Natural substrates and products: D-ribulose 1,5-bisphosphate + CO2 + H2O -> 3-phospho-D-glycerate (first step in the fixation of athmospheric CO2 into the food chain)
Substrates and products: D-ribulose 1,5-bisphosphate + CO2 + H2O -> 3-phospho-D-glycerate; D-ribulose 1,5-bisphosphate + O2 -> 3-phospho-D-glycerate + 2-phosphoglycolate (competing side reaction)
Specific activity: 19.8 µmol/min/mg
Subunits: homooctamer
Molecular weight: 49710 Da (deduced from amino acid sequence)
pH optimum: 8.3
Temperature optimum: 90 °C
Temperature range: 20-100 °C
Thermal stability: 80-100 °C (extremely thermostable, half-life of 15 h at 80°C, 2.5 h at 100°C)
Cloning: expressed in Escherichia coli
Purification: recombinant enzyme
Names used: Pk-Rubisco; ribulose-bisphosphate carboxylase/oxygenase; Rubisco

Du, Y.C.; Spreitzer, R.J. Suppressor mutations in the chloroplast-encoded large subunit improve the thermal stability of wild-type ribulose-1,5-bisphosphate carboxylase/oxygenase (2000), J. Biol. Chem., 275, 19844-19847.
Organisms: Chlamydomonas reinhardtii
Natural substrates and products: D-ribulose 1,5-bisphosphate + CO2 + H2O -> 3-phospho-D-glycerate (first rate-limiting step of photosynthetis, CO2 assimilation and photorespiratory carbon oxidation)
Substrates and products: D-ribulose 1,5-bisphosphate + CO2 + H2O -> 3-phospho-D-glycerate
Localisation: chloroplast
Variants: A222T (directed mutagenesis, photosynthesis-competent, no substantial deleterious effect on Rubisco function); L290F (directed mutagenesis); L290F/A222T (directed mutagenesis, increased levels of Rubisco protein observed); L290F/V262L (directed mutagenesis, increased levels of Rubisco protein observed); V262L (directed mutagenesis, photosynthesis-competent, no substantial deleterious effect on Rubisco function)
Thermal stability: 60-65 °C (retains 41% of its original activity at 60°C, completely inactivated at 65°C)
Names used: ribulose-1,5-bisphosphate carboxylase/oxygenase; Rubisco

Taylor, T.C.; Backlund, A.; Bjorhall, K.; Spreitzer, R.J.; Andersson, I. First crystal structure of Rubisco from a green alga, Chlamydomonas reinhardtii (2001), J. Biol. Chem., 276, 48159-48164.
Organisms: Chlamydomonas reinhardtii
Protein: green alga
Natural substrates and products: D-ribulose 1,5-bisphosphate + CO2 + H2O -> 3-phospho-D-glycerate (first step in net photosynthetic CO2 assimilation and photorespiratory carbon oxidation)
Substrates and products: D-ribulose 1,5-bisphosphate + CO2 + H2O -> 3-phospho-D-glycerate
Names used: ribulose-1,5-bisphosphate carboxylase/oxygenase; Rubisco

Maeda, N.; Kanai, T.; Atomi, H.; Imanaka, T. The unique pentagonal structure of an archaeal Rubisco is essential for its high thermostability (2002), J. Biol. Chem., 277, 31656-31662.
Organisms: Thermococcus kodakarensis
Protein: rbcL (O93627) (KOD1)
Natural substrates and products: D-ribulose 1,5-bisphosphate + CO2 + H2O -> 3-phospho-D-glycerate (key enzyme in the Calvin-Benson cycle, first step in net photosynthetic CO2 assimilation and photorespiratory carbon oxidation, most abundant enzyme on our planet)
Substrates and products: D-ribulose 1,5-bisphosphate + CO2 + H2O -> 3-phospho-D-glycerate
Variants: D69S (site-directed mutagenesis, decameric between 30°C-90°C); E63S (site-directed mutagenesis, decamer at 30°C, gradually dissebles with elevation in temperature); E63S/R66S/D69S (site-directed mutagenesis, is found in a dimeric form even at 30°C); R66S (site-directed mutagenesis, decamer at 30°C, gradually dissebles with elevation in temperature)
Subunits: decamer (wild-type and mutant D69S); dimer (mutant E63S/R66S/D69S)
Temperature optimum: 100 °C
Temperature range: 50-100 °C
Thermal stability: 85-100 °C (stable against this treatment for 30 min, denaturation above 113°C)
Cloning: expressed in Escherichia coli
Purification: wild-type and mutant proteins
Names used: archaeal Rubisco; Ribulose 1,5-bisphosphate carboxylase/oxygenase; Rubisco; Tk-Rubisco